Pathway: malonyl-CoA biosynthesis
Organism: Bacillus anthracis (strain A0248)

Class: Lipid metabolism

Sub-pathway: malonyl-CoA from acetyl-CoA
Step 1 of 1: Acetyl-coenzyme A carboxylase carboxyl transferase subunit alpha, gene accA (BAA_4856), UniProt C3PAI9, EC 2.1.3.15
  N(6)-carboxybiotinyl-L-lysyl-[protein] + acetyl-CoA = N(6)-biotinyl-L-lysyl-[protein] + malonyl-CoA [RHEA:54728]
  Location: Cytoplasm
  Evidence for the pathway: by sequence model
Step 1 of 1: Acetyl-coenzyme A carboxylase carboxyl transferase subunit beta, gene accD (BAA_4857), UniProt C3PAJ0, EC 2.1.3.15
  N(6)-carboxybiotinyl-L-lysyl-[protein] + acetyl-CoA = N(6)-biotinyl-L-lysyl-[protein] + malonyl-CoA [RHEA:54728]
  Cofactors: Zn(2+)
  Location: Cytoplasm
  Function: Component of the acetyl coenzyme A carboxylase (ACC) complex. Biotin carboxylase (BC) catalyzes the carboxylation of biotin on its carrier protein (BCCP) and then the CO(2) group is transferred by the transcarboxylase to acetyl-CoA to form malonyl-CoA.
  Evidence for the pathway: by sequence model
